Gene cluster studied by experiment.
Organism: Geobacillus thermodenitrificans
Genome: NZ_CP020030.1, 2035523-2046640
Loci: GTHT12_RS10165-GTHT12_RS10205 (GTHT12_01416-GTHT12_01424)
Evidence: sequence homology analysis, growth assay
PMID: 28900693

Genes in order:

GTHT12_RS10165 (kduI), 1-831 (-): 5-dehydro-4-deoxy-D-glucuronate isomerase
GTHT12_RS10170 (kduD), 865-1620 (-): 2-dehydro-3-deoxy-D-gluconate 5-dehydrogenase KduD
GTHT12_RS10175, 1751-2512 (-): transcription factor, HTH_DeoR,DBD-SUPERFAMILY + 0043758
GTHT12_RS10180, 2888-4099 (-): transcription factor, HTH_AraC,HTH_AraC,DBD-SUPERFAMILY + 0036286,DBD-SUPERFAMILY + 0035607
GTHT12_RS10185, 4123-5919 (-): transporter, TC 8.A.59.2.1
GTHT12_RS10190, 6234-7559 (-): CAZyme, PL1_6
GTHT12_RS10195, 7556-8686 (-): CAZyme, GH105
GTHT12_RS10200, 8927-10249 (-): signal transduction protein, SBP_bac_1
GTHT12_RS10205, 10294-11118 (-): transporter, TC 3.A.1.1.41

The entry described above is pectin degradation locus of Geobacillus thermodenitrificans (PUL0014).